Organism: Homo sapiens
Category: Metabolite Pathway / Metabolic

Description:
Activated charcoal is a drug that is not metabolized by the human body as determined by current research and biotransformer analysis. Activated charcoal passes through the liver and is then excreted from the body mainly through the kidney.

Proteins:
Solute carrier organic anion transporter family member 1B1 (SLCO1B1, Q9Y6L6)

Compounds and other labels in the diagram:
Liver

References:
PMID 29126136, PMID 10358072, PMID 10601278, PMID 10644574

Pathway: Activated charcoal Drug Metabolism (SMP0130520, PW132188)